# ESR1-PHB2 complex

Organism: Homo sapiens
Source: CORUM
Cell line: MCF-7 cells
Purification: gst pull down
Reference: PMID 10938099

PHB2 (REA) competes with prothymosin alpha (PTMA) or NCOA1 (SRC-1) for regulation of estrogen receptor alpha (ESR1) transcriptional activity and suppresses the ESR1 stimulation by PTMA or NCOA1, indicating that PHB2 can function as an anticoactivator in cells.

Subunits (2):
- ESR1 (estrogen receptor 1): Estrogen receptor
- PHB2 (prohibitin 2): Prohibitin-2

Synonyms: ESR1-REA complex
Functions: nucleus; regulation of DNA-templated transcription; cellular response to hormone stimulus; response to estrogen
Drugs: Using CAT reporter gene experiments in 231 cells, it was shown that estradiol (E2) increases the activity of the ESR1-PHB2 complex (PMID: 10938099). However, PHB2 acts as inhibitor of the ESR1 transactivation activity.
